Organism: Homo sapiens
Source: UbiBrowser, known E3 ligase substrates

Substrates (1):
- MDM2 (MDM2 proto-oncogene): PMID 26882543

E3 family: Other
E3 ubiquitin ligase: NAT10 (N-acetyltransferase 10)
